RAS-mediated signaling pathway
The Therapeutic Landscape for KRAS-Mutated Colorectal Cancers. Simon Manuel Tria, et al. Cancers (Basel). 2023 Apr;15(8). PMC10136970, F1

RAS-mediated signaling pathway. Signaling begins with a ligand such as the epidermal growth factor (EGF) binding to a receptor tyrosine kinase such as the EGF receptor (EGFR). This binding activates downstream guanine nucleotide exchange factor (GEF) proteins such as the son of sevenless (SOS) protein to mediate cycling of GDP to GTP on RAS proteins. This cycling induces a conformational change that allows for binding with downstream signaling components. RAS once activated can bind RAF and signal through the mitogen-activated pathway kinase (MAPK) pathway or bind to phosphatidylinositol-3 kinase (PI3K) and signal through the PI3K pathway. The PI3K pathway can then activate or be activated by the mammalian target of rapamycin (mTOR) pathway. The downstream effect of these pathways leads to transcriptional reprogramming, affecting cellular survival, differentiation, apoptosis, and proliferation. The signaling of RAS is controlled by intrinsic GTPase activity that is catalyzed by a GTPase-activating protein (GAP) to hydrolyze the GTP into GDP and induce RAS into its inactive conformation.

Candidate Homo sapiens genes, from OCR of the figure and alias matching: KRAS, HRAS, NRAS, GRB2, MTG1, XYLT2, SOS1, SOS2, MAPK1, MAPK3, MAPK11, MAPK12, MAPK13, MAPK14, MAPK8, MAPK9, MAPK10, RASA1, RGS6, PIK3CA, PIK3CB, PIK3CD, PIK3CG, PIK3R3, PIK3R4, PIK3R5, PIK3R6, PIK3R1, PIK3R2, AKT1, AKT2, AKT3, ZHX2, ARAF, BRAF, RAF1, MAP2K7, MAP2K1, MAP2K2, EPHB2, PDK1, PDPK1, MTOR, RPTOR, RPS6KB1, EIF4EBP1, MAPKAP1, RICTOR, MLST8
